hsa-miR-8056
Homo sapiens, miRTarBase

Content: experimentally tested microRNA to target interactions; genes are those of the organism named

Weak evidence from HITS-CLIP, PMID 19536157 (2):
- HEY2 (hes related family bHLH transcription factor with YRPW motif 2)
- CDH7 (cadherin 7)

Weak evidence from HITS-CLIP, PMID 23313552 (2):
REPIN1 RPP25

Weak evidence from HITS-CLIP, PMID 23824327 (5):
- CD86 (CD86 molecule)
- PPM1L (protein phosphatase, Mg2+/Mn2+ dependent 1L)
- WDR26 (WD repeat domain 26)
- GRN (granulin precursor)
- NRXN1 (neurexin 1)

Weak evidence from HITS-CLIP, PMID 27418678 (2):
- FXN (frataxin)
- ST18 (ST18 C2H2C-type zinc finger transcription factor)

Weak evidence from PAR-CLIP, PMID 20371350 (2):
PTAR1 ZNF83

Weak evidence from PAR-CLIP, PMID 21572407 (2):
CA8 PVR

Weak evidence from PAR-CLIP, PMID 22012620 (2):
IKBKG TXLNG

Weak evidence from PAR-CLIP, PMID 23446348 (2):
- ATXN1 (ataxin 1)
- ZNF772 (zinc finger protein 772)

Weak evidence from PAR-CLIP, PMID 23592263 (8):
IGFBP4, PLXND1, STOML3, TOMM20, TPM4, VPS28, ZBTB35, ZNF507

Weak evidence from PAR-CLIP, PMID 26701625 (2):
- EIF4H (eukaryotic translation initiation factor 4H)
- HDGF (heparin binding growth factor)

Weak evidence from PAR-CLIP, PMID 27292025 (2):
- NACC1 (nucleus accumbens associated 1)
- PTGES3L (prostaglandin E synthase 3 like)
